A KEGG ortholog group

Name of this ortholog: ACP-SH:acetate ligase
KEGG ortholog K20415
Symbol: madH
EC: 6.2.1.35
